tRNA pseudouridine synthase A, mitochondrial (gene PUS1, UniProt Q9Y606, HMDBP01098, locus 12q24.33); also called tRNA pseudouridylate synthase I, tRNA-uridine isomerase I

Organism: Homo sapiens
Type: enzyme
EC: 5.4.99.-, 5.4.99.12
Location: Isoform 2:Nucleus
General function: Involved in RNA binding
Specific function: Converts specific uridines to PSI in a number of tRNA substrates. Acts on positions 27/28 in the anticodon stem and also positions 34 and 36 in the anticodon of an intron containing tRNA. Involved in regulation of nuclear receptor activity possibly through pseudouridylation of SRA1 RNA
Domains: PseudoU_synth_1 (PF01416)

Associated metabolites:
Pseudouridine; Uridine

Gene Ontology:
Function: pseudouridine synthase activity; rna binding; isomerase activity; binding; catalytic activity; nucleic acid binding; intramolecular transferase activity
Process: metabolic process; macromolecule metabolic process; cellular macromolecule metabolic process; pseudouridine synthesis; rna modification; rna metabolic process

References:
PMID 14702039, PMID 15489334, PMID 18669648, PMID 19690332, PMID 17081983, PMID 19413330, PMID 16964243, PMID 18083107, PMID 16959974, PMID 15498874, PMID 10094309, PMID 17056637, PMID 15108122